FCGR3B
Organism: Homo sapiens
Protein name: Low affinity immunoglobulin gamma Fc region receptor III-B

Receptors in cell-cell communication lists:
EDA2R (Tumor necrosis factor receptor superfamily member 27): listed by Cellinker (via LIANA), NicheNet v2